YRB30 (SGD:S000003132)
Organism: Saccharomyces cerevisiae S288C
Type: Gene Ontology causal activity model

Annotated activities:
- YRB30 has GTPase regulator activity [direct assay: PMID 12578832]
- YRB30 has GTPase regulator activity; input GSP1 [direct assay: PMID 12578832]
- YRB30 has no recorded biological process [no data found: GO_REF:0000015]
Other statements:
- YRB30 (located in cytoplasm) [direct assay: PMID 12578832]
- YRB30 (located in nucleus) [mutant phenotype: PMID 12578832]